Flavins
Rattus norvegicus, Comparative Toxicogenomics Database, MeSH D005415

Interactions in context:
- Flavins promotes the reaction [POR protein results in increased metabolism of Misonidazole] (PMID 6802140)
